Drug: Folinic acid (BAN)
KEGG drug D07986
Also called: Leucovorin; Rescuvolin (TN)

Properties
Formula: C20H23N7O7
Exact mass: 473.1659
Mol weight: 473.4393

Efficacy
Antidote (antifolate)

Comment
Tetrahydrofolic acid derivative
Same as: C03479
Chemical structure group: DG02073
Product (DG02073): D01211<JP/US>

Cross-references
CAS: 58-05-9
PubChem: 96024680
ChEBI: 15640
LigandBox: D07986
NIKKAJI: J9.322J
